Type: chemical
Organism: Homo sapiens

Targets:
- [this chemical] down-regulates the activity of HMGCR by chemical inhibition. PMID 1433193

Regulator: simvastatin
Identifier: CHEBI:9150